Novobiocin biosynthesis in Xylella fastidiosa
Subsystem of Oliveira2022 - GSM Model of the Xylella fastidiosa’s_iMS508 (BioModels MODEL2205020002), a genome-scale metabolic model of Xylella fastidiosa. It holds 2 reactions and 2 genes.

reaction | equation | compartment | EC | gene rule | PMID
Prephenate+NAD+=>3-(4-Hydroxyphenyl)pyruvate+CO2+NADH+H+ | NAD+ + Prephenate => 3-(4-Hydroxyphenyl)pyruvate + CO2 + NADH + H+ | cytoplasmic | 1.3.1.12 | B9J09_RS03315 | -
L-Tyrosine+2-Oxoglutarate<=>3-(4-Hydroxyphenyl)pyruvate+L-Glutamate | 2-Oxoglutarate + L-Tyrosine <=> 3-(4-Hydroxyphenyl)pyruvate + L-Glutamate | cytoplasmic | 2.6.1.57, 2.6.1.5, 2.6.1.1, 2.6.1.9 | B9J09_RS00150 | -